Biosynthesis of SEK90, pentangumycin in Saccharothrix espanaensis DSM 44229

Organism: Saccharothrix espanaensis DSM 44229 (NCBI taxon 1179773)
Biosynthetic class: PKS
Locus: HE804045.1, positions 6124164-6148184. Evidence linking the locus to the compound: Heterologous expression; Knock-out studies; Gene expression correlated with compound production
Annotation: completeness unknown, quality questionable.

Compounds
SEK90: SMILES CCCC(C1=C(O)C=C(CC2=CC=CC(O)=C2C(=O)C2=C(O)C=C(O)C=C2C)OC1=O)C1=C(O)C=C(CC2=CC=CC(O)=C2C(=O)C2=C(O)C=C(O)C=C2C)OC1=O; database ids npatlas:NPA033499
pentangumycin: SMILES COC1=CC(CNC(C)=O)=CC2=CC(C3=CC=C(O)C=C3)=C3C(=O)C4=C(C=CC=C4O)C(=O)C3=C12; database ids npatlas:NPA033498

Genes, in cluster order
BN6_54730 (CCH32732.1; 392 aa, + strand): Cytochrome P450 monooxygenase. predicted role: biosynthetic, additional; domains p450
BN6_54740 (CCH32733.1; 64 aa, + strand): putative ferrodoxin protein. predicted role: other
BN6_54750 (CCH32734.1; 714 aa, + strand): putative aminotransferase. predicted role: biosynthetic, additional; domain order Aminotran_3
BN6_54760 (CCH32735.1; 340 aa, + strand): Methyltransferase. predicted role: biosynthetic, additional; EC 2.1.1.-
BN6_54770 (CCH32736.1; 245 aa, + strand): Anthrone monooxygenase
BN6_54780 (CCH32737.1; 140 aa, + strand): hypothetical protein. predicted role: biosynthetic, additional; domains PF07366
BN6_54790 (CCH32738.1; 399 aa, + strand): Ferredoxin reductase. predicted role: biosynthetic, additional; domains Pyr_redox_2; EC 1.18.1.3
BN6_54800 (CCH32739.1; 281 aa, - strand): Transcriptional regulator, XRE family
BN6_54810 (CCH32740.1; 499 aa, + strand): Permease, MFS-type. predicted role: transport
BN6_54820 (CCH32741.1; 299 aa, - strand): Aldo/keto reductase. predicted role: biosynthetic, additional; EC 1.1.1.-
BN6_54830 (CCH32742.1; 141 aa, - strand): hypothetical protein
BN6_54840 (CCH32743.1; 585 aa, + strand): Acyl-CoA carboxylase. predicted role: biosynthetic, additional; domains ATP-grasp; EC 6.4.1.2
BN6_54850 (CCH32744.1; 109 aa, + strand): Polyketide synthase cyclase. predicted role: biosynthetic, additional
BN6_54860 (CCH32745.1; 423 aa, + strand): Polyketide ketosynthase. predicted role: biosynthetic; domain order PKS_KS(Iterative-KS)
BN6_54870 (CCH32746.1; 403 aa, + strand): putative chain length determinant. predicted role: biosynthetic; domain order PKS_KS(Iterative-KS)
acp5 (BN6_54880, CCH32747.1; 85 aa, + strand): Acyl carrier protein. predicted role: biosynthetic, additional; domain order ACP
fabG7 (BN6_54890, CCH32748.1; 259 aa, + strand): Ketoreductase. predicted role: biosynthetic, additional; domain order PKS_KR; EC 1.3.1.-
BN6_54900 (CCH32749.1; 318 aa, + strand): Cyclase/dehydratase family protein. predicted role: biosynthetic, additional; domain order Polyketide_cyc2 - Polyketide_cyc2
BN6_54910 (CCH32750.1; 489 aa, + strand): Bifunctional monooxygenase-dehydratase like protein. predicted role: biosynthetic, additional
BN6_54920 (CCH32751.1; 488 aa, + strand): Methylmalonyl-CoA decarboxylase, alpha subunit. predicted role: biosynthetic, additional
BN6_54930 (CCH32752.1; 500 aa, + strand): Methylmalonyl-CoA decarboxylase, alpha subunit. predicted role: biosynthetic, additional
BN6_54940 (CCH32753.1; 81 aa, + strand): hypothetical protein
BN6_54950 (CCH32754.1; 242 aa, + strand): Transcriptional regulator. predicted role: regulatory

References: PMID 33352664, doi:10.3390/microorganisms8122034